Compound: Cefcapene
KEGG compound C21547
Also called: CFPN

[Properties]
Formula: C17H19N5O6S2
Exact mass: 453.0777
Mol weight: 453.50

[Classification]
Prodrugs [br08324.html]

[Comment]
Same as: D07638

[Cross-references]
CAS: 135889-00-8
PubChem: 336445185
